FRK (Homo sapiens): relations recorded in Comparative Toxicogenomics Database
Pathway Commons computed the links between genes from records about chemicals. Many just mean that two genes share a chemical or a treatment in the cited papers.

FRK has its expression controlled by EGF [PMID 24758408].
FRK is affected by 17beta-estradiol [PMID 19619570, 21185374, 24758408, 25321415, 31614463]; 17beta-hydroxy-5alpha-androstan-3-one [PMID 29581250]; 2,3,7,8-tetrachlorodibenzodioxine [PMID 11007951, 19619570, 19901195]; Arsenic Trioxide [PMID 15761015]; CGP 52608 [PMID 28238834]; Dasatinib; afimoxifene [PMID 19901195]; aflatoxin B1 [PMID 27153756]; all-trans-retinoic acid [PMID 20488242, 23830798]; benzo[a]pyrene [PMID 32234424]; caffeine [PMID 35688186]; copper(II) sulfate [PMID 19549813]; cycloheximide [PMID 11007951]; cyclosporin A [PMID 19770486, 20106945, 25562108]; doxorubicin [PMID 29803840]; glycidyl methacrylate [PMID 36641056]; leflunomide [PMID 28988120]; paracetamol [PMID 29067470, 33387578]; ponatinib [PMID 19878872]; quercetin [PMID 21632981]; quinolin-8-ol [PMID 21632981]; resorcinol [PMID 22623647]; rigosertib [PMID 25472472]; sodium arsenite [PMID 22714537]; sunitinib [PMID 31533062].
FRK is affected by urethane [PMID 28818685]; valproic acid [PMID 23527032]; zoledronic acid [PMID 24714768].
FRK is in a complex with RORA.